Pathway: S-adenosyl-L-methionine biosynthesis
Organism: Buchnera aphidicola subsp. Acyrthosiphon pisum (strain Tuc7)

Class: Amino-acid biosynthesis

Sub-pathway: S-adenosyl-L-methionine from L-methionine
Step 1 of 1: S-adenosylmethionine synthase, gene metK (BUAPTUC7_402), UniProt B8D7U1, EC 2.5.1.6
  L-methionine + ATP + H2O = S-adenosyl-L-methionine + phosphate + diphosphate [RHEA:21080]
  Cofactors: Mg(2+), K(+)
  Location: Cytoplasm
  Evidence for the pathway: by sequence model
